Oleoylglycerone phosphate (cpd02281) in ModelSEED biochemistry

formula C21H37O7P, charge -2, mass 433.0; SMILES CCCCCCCC/C=C\CCCCCCCC(=O)OCC(=O)COP(=O)([O-])[O-]; InChIKey YZKFNNQAEBNCEN-KTKRTIGZSA-L

Synonyms: 1-(9Z)-octadecenoyl-DHAP(2-); 1-(9Z)-octadecenoylglycerone 3-phosphate; 1-(9Z)-octadecenoylglycerone 3-phosphate(2-); 1-oleoyl-2-lyso-dihydroxyacetone phosphate; 1-oleoyl-2-lyso-glycerone phosphate; 3-[(9Z)-octadec-9-enoyloxy]-2-oxopropyl phosphate

KEGG C03630; MetaCyc CPD-15924; ChEBI 77492

Formed in:
- Glycerone-phosphate + cis-octadec-9-enoyl-coa <=> CoA + Oleoylglycerone phosphate (rxn42021, EC 2.3.1.42)
- NADP + 1-Acyl-sn-glycerol 3-phosphate <=> NADPH + H+ + Oleoylglycerone phosphate (rxn45807)
- Oleate + Palmitoylglycerone phosphate <=> Palmitate + Oleoylglycerone phosphate (rxn51241)